Subunit: EGLN1
Organism: Homo sapiens

Complexes listed under this subunit:
- EGLN1 x3 [PDB; PDB:8z33, PDB:6st3, PDB:5a3u, PDB:6yvt, PDB:6zbn, PDB:8z32, PDB:6zbo]
- EPAS1, EGLN1 [PDB; PDB:8q64, PDB:7q5x, PDB:8q5s, PDB:7ujv, PDB:8ruz, PDB:7q5v, PDB:8ruv, PDB:8q6d]